RNA 3'-terminal phosphate cyclase-like protein
KEGG ortholog K11108
Symbol: RCL1

## Pathways
- Ribosome biogenesis in eukaryotes (map03008)

## Functional classification
- KEGG Orthology (KO) > Brite Hierarchies > Protein families: genetic information processing > Ribosome biogenesis
- Ribosome biogenesis > Eukaryotic type > 90S particles > Other 90S particles

## Genes in model organisms
- Homo sapiens (human): RCL1
- Mus musculus (house mouse): Rcl1
- Drosophila melanogaster (fruit fly): Rtc1
- Caenorhabditis elegans (nematode): ZK1127.5
- Saccharomyces cerevisiae (budding yeast): RCL1
- Arabidopsis thaliana (thale cress): AT5G22100
- Rattus norvegicus (rat): Rcl1
- Danio rerio (zebrafish): rcl1
- Schizosaccharomyces pombe (fission yeast): rcl1
- Oryza sativa japonica (Japanese rice): 4334688

## Cross-references
- COG: COG0430

## References
- Billy E et al. Rcl1p, the yeast protein similar to the RNA 3'-phosphate cyclase, associates with U3 snoRNP and is required for 18S rRNA biogenesis. EMBO J 19:2115-26 (2000) doi:10.1093/emboj/19.9.2115
